Possible Homo sapiens genes, matched automatically to the figure's text: APC, GSK3B, ACF, DCC, CASP3, CTNNB1, SMAD2, SMAD4, BAX, MSH2, CCND1, AKT3, BAD, CASP9, BRAF, RALGDS, CYCS, MSH3, MSH6

Caption: Kyoto Encyclopedia of Genes and Genomes pathway of target genes in CRC. A- Signaling pathways and the target genes associated with colorectal carcinogenesis. B- MAPK signaling pathway (the target genes given in the yellow and orange boxes (the genes targeted by 1 and more than 1 miRNAs, respectively) indicate the target genes in the colorectal carcinogenesis and MAPK signaling pathway)
Paper: Bioinformatics and Expression Analyses of miR-639, miR-641, miR-1915-3p and miR-3613-3p in Colorectal Cancer Pathogenesis. Rusen Avsar, et al. J Cancer. 2023;14(13). PMC10475367, F2
Pathway figure: Kyoto Encyclopedia of Genes and Genomes pathway of target genes in CRC
